indole + NADH + O2 + H(+) = indoxyl + NAD(+) + H2O
Rhea reaction RHEA:52836

Left side:
- indole [1H-indole]: CHEBI:16881; formula C8H7N, charge 0; SMILES c1ccc2[nH]ccc2c1
- NADH [NADH(2−)]: CHEBI:57945; formula C21H27N7O14P2, charge -2; SMILES NC(=O)C1=CN([C@@H]2O[C@H](COP(=O)([O-])OP(=O)([O-])OC[C@H]3O[C@@H](n4cnc5c(N)ncnc54)[C@H](O)[C@@H]3O)[C@@H](O)[C@H]2O)C=CC1
- O2 [dioxygen]: CHEBI:15379; formula O2, charge 0; SMILES O=O
- H(+) [hydron]: CHEBI:15378; formula H, charge 1; SMILES [H+]
Right side:
- indoxyl: CHEBI:17840; formula C8H7NO, charge 0; SMILES Oc1c[nH]c2ccccc12
- NAD(+) [NAD(1−)]: CHEBI:57540; formula C21H26N7O14P2, charge -1; SMILES NC(=O)c1ccc[n+]([C@@H]2O[C@H](COP(=O)([O-])OP(=O)([O-])OC[C@H]3O[C@@H](n4cnc5c(N)ncnc54)[C@H](O)[C@@H]3O)[C@@H](O)[C@H]2O)c1
- H2O [water]: CHEBI:15377; formula H2O, charge 0; SMILES O
Reaction SMILES (left to right): C1=CC2=C/C=C\C=C\2N1.NC(=O)C1=CN([C@@H]2O[C@H](COP(=O)([O-])OP(=O)([O-])OC[C@H]3O[C@@H](N4C=NC5=C4N=CN=C5N)[C@H](O)[C@@H]3O)[C@@H](O)[C@H]2O)C=CC1.O=O.[H+]>>OC1=CNC2=CC=CC=C12.NC(=O)C1=CC=C[N+]([C@@H]2O[C@H](COP(=O)([O-])OP(=O)([O-])OC[C@H]3O[C@@H](N4C=NC5=C4N=CN=C5N)[C@H](O)[C@@H]3O)[C@@H](O)[C@H]2O)=C1.[H]O[H]
Status: approved, chemically balanced.
Cross-references: MetaCyc RXN-14713

Enzymes curated in Swiss-Prot (2 proteins, 2 organisms):
- Acinetobacter baumannii (strain ATCC 19606 / DSM 30007 / JCM 6841 / CCUG 19606 / CIP 70.34 / NBRC 109757 / NCIMB 12457 / NCTC 12156 / 81): iacA, Indole-3-acetate monooxygenase (D0C6T7; physiological direction left-to-right; experimental; PMID:22311185)
- Pseudomonas putida (Arthrobacter siderocapsulatus): iacA, Indole-3-acetate monooxygenase (B0FXI0; physiological direction left-to-right; experimental; PMID:23881445)

Literature: PMID:23881445, PMID:15870323
